Reactions and enzymes of one metabolic pathway
1. feruloyl-CoA + 16-hydroxypalmitate = CoA + 16-feruloyloxypalmitate
   enzyme: omega-hydroxypalmitate O-feruloyl transferase (EC 2.3.1.188) [Arabidopsis thaliana HHT1]
   note: natural substrates
   ids: KEGG R09106; MetaCyc RXN-10749; BRENDA BR49117
Gene names in square brackets are Swiss-Prot proteins with that EC number.

Pathway: esterified suberin biosynthesis (MetaCyc pathway; reactions matched in BKMS-react)